Organism: Shewanella frigidimarina (strain NCIMB 400)

Regulator: Arginine repressor, gene argR (Sfri_0640), UniProt Q087R5
  Location: Cytoplasm
  Function: Regulates arginine biosynthesis genes.

Sub-pathway: L-arginine from L-ornithine and carbamoyl phosphate
Step 2 of 3: Argininosuccinate synthase, gene argG (Sfri_0194), UniProt Q089K8, EC 6.3.4.5
  L-citrulline + L-aspartate + ATP = 2-(N(omega)-L-arginino)succinate + AMP + diphosphate + H(+) [RHEA:10932]
  Location: Cytoplasm
  Evidence for the pathway: by sequence model

Sub-pathway: N(2)-acetyl-L-ornithine from L-glutamate
Step 3 of 4: N-acetyl-gamma-glutamyl-phosphate reductase, gene argC (Sfri_0191), UniProt Q089L1, EC 1.2.1.38
  N-acetyl-L-glutamate 5-semialdehyde + phosphate + NADP(+) = N-acetyl-L-glutamyl 5-phosphate + NADPH + H(+) [RHEA:21588]
  Location: Cytoplasm
  Function: Catalyzes the NADPH-dependent reduction of N-acetyl-5-glutamyl phosphate to yield N-acetyl-L-glutamate 5-semialdehyde.
  Evidence for the pathway: by sequence model

Pathway: L-arginine biosynthesis (amino-acid biosynthesis) in Shewanella frigidimarina (strain NCIMB 400).
